A human gene variant entry

Variations
mutations; OmimVar: 608662

Networks
Efferocytosis (nt06535)

Diseases
Gnathodiaphyseal dysplasia (H00498)
Limb-girdle muscular dystrophy (H00593)
Miyoshi muscular dystrophy (H01965)

Name of this variant: ANO5 mutation
KEGG variant 203859v1, Homo sapiens
Type: Loss of function
Gene: ANO5  anoctamin-5 isoform a

References
Mizuta K et al. Molecular characterization of GDD1/TMEM16E, the gene product responsible for autosomal dominant gnathodiaphyseal dysplasia. Biochem Biophys Res Commun 357:126-32 (2007) PMID:17418107
